Text mining of the figure suggests these Homo sapiens genes: HIPK2, TCF3, SYS1, POP1

Caption: Two conserved branches of the canonical Wnt pathway. In vertebrates, Wnt signaling acts to prevent β-catenin degradation and promote its ability to activate transcription. SYS-1 is a functional substitute of β-catenin in the early C. elegans embryo. The other conserved signaling branch is to inhibit TCF3 (vertebrate embryos) or POP-1 (C. elegans) repressive activity by phosphorylation.
Paper: Wnt signaling through T-cell factor phosphorylation. Sergei Y Sokol. Cell Res. 2011 Jul;21(7):1002-1012. PMC3193496, F1
Pathway figure: Two conserved branches of the canonical Wnt pathway
